Relations of Homo sapiens RPS15AP19 in Comparative Toxicogenomics Database, through Pathway Commons

RPS15AP19 is affected by chloropicrin [PMID 26352163]; valproic acid [PMID 19101580].